Organism: Homo sapiens
Source: UniProt keyword, keyword

Members (14):
- H1-7, HMGA2, NCAPD2, NCAPD3, NCAPG, NCAPG2, NCAPH, NCAPH2, PHF13, PRM1, PRM2, PRM3, SMC2, SMC4

Category: DNA condensation